Data on one enzyme class from the literature (BRENDA)
Reaction: dolichyl diphosphate + H2O = dolichyl phosphate + phosphate

Wedgwood, J.F.; Strominger, J.L. Enzymatic activities in cultured human lymphocytes that dephosphorylate dolichyl pyrophosphate and dolichyl phosphate (1980), J. Biol. Chem., 255, 1120-1123.
Organisms: Homo sapiens
Natural substrates and products: dolichyl diphosphate + H2O -> dolichyl phosphate + phosphate (involved in biosynthesis of glycoproteins, regeneration of dolichyl phosphate)
Substrates and products: dolichyl diphosphate + H2O -> dolichyl phosphate + phosphate
Metals and ions: no metal ions required
Activators (+): EDTA
Inhibitors (-): bacitracin (no inhibition when preincubating with EDTA)
Localisation: membrane
Source tissue: lymphocyte (RPMI 4265)
pH optimum: 8
pH range: 7-9 (95% and 90% of activity, broad pH-range)

Belocopitow, E.; Boscoboinik, D. Dolichyl-phosphate phosphatase and dolichyl-diphosphate phosphatase in rat-liver microsomes (1982), Eur. J. Biochem., 125, 167-173.
Organisms: Rattus norvegicus
Natural substrates and products: dolichyl diphosphate + H2O -> dolichyl phosphate + phosphate (involved in biosynthesis of glycoproteins, regeneration of dolichyl phosphate)
Substrates and products: dolichyl diphosphate + H2O -> dolichyl phosphate + phosphate
Metals and ions: inhibited by divalent cations
Activators (+): Triton X-100 (optimum activity above 0.14%, stable up to 4.2%)
Inhibitors (-): divalent cations; dolichol; phosphate (slight inhibition); phosphatidic acid (70% inhibition at 60 mM); phosphatidylcholine (nearly full inhibition); phosphatidylethanolamine; Triton X-100 (activating)
Localisation: microsome
Source tissue: liver
pH optimum: 6.9
Temperature optimum: 30 °C

Bhat, N.R.; Frank, D.W.; Wolf, M.J.; Waechter, C.J. Developmental changes in enzymes involved in dolichyl phosphate metabolism in cultured embryonic rat brain cells (1991), J. Neurochem., 56, 339-344.
Organisms: Rattus norvegicus
Natural substrates and products: dolichyl diphosphate + H2O -> dolichyl phosphate + phosphate (involved in biosynthesis of glycoproteins, regeneration of dolichyl phosphate)
Substrates and products: dolichyl diphosphate + H2O -> dolichyl phosphate + phosphate
KM: 0.025 mM for dolichyl diphosphate (day 4 of embryonic development); 0.166 mM for dolichyl diphosphate (day 22 of embryonic development)
Specific activity: increases significantly during day 12-25 of embryonic development; 0.003 µmol/min/mg (day 4 of embryonic development); 0.032 µmol/min/mg (day 22 of embryonic development)
Source tissue: brain (embryonic)

Applekvist, E.L.; Chojnacki, T.; Dallner, G. Dolichol (C55) mono-and pyrophosphatases of the rat liver (1981), Biosci. Rep., 1, 619-626.
Organisms: Rattus norvegicus
Natural substrates and products: dolichyl diphosphate + H2O -> dolichyl phosphate + phosphate (involved in biosynthesis of glycoproteins, regeneration of dolichyl phosphate)
Substrates and products: dolichyl diphosphate + H2O -> dolichyl phosphate + phosphate
Metals and ions: no metal ions required
Activators (+): EDTA
Inhibitors (-): bacitracin (complete inhibition; no inhibition when preincubating with EDTA); NaF (slight inhibition); Triton X-100 (above 0.2%)
Localisation: lysosome; membrane; microsome; mitochondrial outer membrane (plasma, outer mitochondrial membranes); absent in peroxisomes and inner mitochondrial membranes; plasma membrane
Source tissue: liver
pH optimum: 8

Boscoboinik, D.O.; Belocopitow, E. Assay of dolichol monophosphate and dolichol diphosphate phosphatases: thin-layer chromatography in a nonequilibrated system (1981), Anal. Biochem., 114, 42-45.
Organisms: Rattus norvegicus
Natural substrates and products: dolichyl diphosphate + H2O -> dolichyl phosphate + phosphate (involved in biosynthesis of glycoproteins, regeneration of dolichyl phosphate)
Substrates and products: dolichyl diphosphate + H2O -> dolichyl phosphate + phosphate
Source tissue: liver

Scher, M.G.; Waechter, C.J. Brain dolichyl pyrophosphate phosphatase. Solubilization, characterization, and differentiation from dolichyl monophosphate phosphatase activity (1984), J. Biol. Chem., 259, 14580-14585.
Organisms: Bos taurus
Natural substrates and products: dolichyl diphosphate + H2O -> dolichyl phosphate + phosphate (involved in biosynthesis of glycoproteins, regeneration of dolichyl phosphate)
Substrates and products: dolichyl diphosphate + H2O -> dolichyl phosphate + phosphate
Metals and ions: Ca2+ (inhibitory); Mn2+ (strong inhibitor)
Activators (+): diphosphate; EDTA; phosphate; Trimetaphosphate
Inhibitors (-): bacitracin (complete inhibition); Ca2+; farnesol (very slight inhibition); farnesyl diphosphate; isopentenyl diphosphate; Mn2+ (strong inhibitor); NaF (slight inhibition); phosphate (activating); undecaprenyl diphosphate
KM: 0.02 mM for dolichyl diphosphate
Specific activity: 0.0031 µmol/min/mg
Localisation: membrane (integral); microsome; mitochondrial outer membrane (integral)
Source tissue: brain
pH optimum: 7 (optimum activity at neutral pH)
Thermal stability: 50 °C (2 min causes 80-85% loss of activity)
Storage: -17°C stable one month; 4°C solubilized enzyme stable overnight

Scher, M.G.; Waechter, C.J. Dolichyl pyrophosphate phosphatase in brain (1985), Methods Enzymol., 111, 547-553.
Organisms: Bos taurus
Natural substrates and products: dolichyl diphosphate + H2O -> dolichyl phosphate + phosphate (involved in biosynthesis of glycoproteins, regeneration of dolichyl phosphate)
Substrates and products: dolichyl diphosphate + H2O -> dolichyl phosphate + phosphate
Activators (+): diphosphate; phosphate; Trimetaphosphate
Inhibitors (-): bacitracin (complete inhibition); NaF (slight inhibition); phosphate (activating)
Source tissue: brain
Thermal stability: 50 °C (2 min causes 80-85% loss of activity)

Shabalin, Y.A.; Hamut, A.; Bukhtiyarov, Y.E.; Kulaev, I.S. Intracellular distribution and solubilization of yeast dolichylpyrophoshatase (1991), Biochemistry (Moscow), 56, 2032-2041.
Organisms: Saccharomyces cerevisiae
Natural substrates and products: dolichyl diphosphate + H2O -> dolichyl phosphate + phosphate (involved in biosynthesis of glycoproteins, regeneration of dolichyl phosphate)
Substrates and products: dolichyl diphosphate + H2O -> dolichyl phosphate + phosphate
Activators (+): EDTA
Inhibitors (-): divalent cations (strong or complete inhibition at concentrations of 5 mM for all tested ions); phosphate (strong inhibition, 5 mM causes more than 60% loss of activity)
Localisation: membrane; microsome; vacuole
Storage: -10°C solubilized enzyme can be stored for 6 months without loss of activity

Fernandez, F.; Rush, J.S.; Toke, D.A.; Han, G.S.; Quinn, J.E.; Carman, G.M.; Choi, J.Y.; Voelker, D.R.; Aebi, M.; Waechter, C.J.; J. Biol. Chem. 276, 41455-41464 (2001) The CWH8 gene encodes a dolichyl pyrophosphate phosphatase with a luminally oriented active site in the endoplasmic reticulum of Saccharomyces cerevisiae
Organisms: Saccharomyces cerevisiae
Substrates and products: dolichyl diphosphate + H2O -> dolichyl phosphate + phosphate; dolichyl phosphate + H2O -> dolichol + phosphate
KM: 0.04 mM for dolichyl diphosphate (pH 7.2, 30°C, using microsomal fractions from Sf-9 cells expressing the enzyme); 0.048 mM for dolichyl phosphate (pH 7.2, 30°C, using microsomal fractions from Sf-9 cells expressing the enzyme)
Localisation: endoplasmic reticulum (transmembrane protein with a luminally oriented active site)
pH optimum: 6-7 (in the presence of octyl glucoside)
Stability: the enzyme is labile to Triton X-100 when expressed in Sf-9 cells
Cloning: overexpression in Saccharomyces cerevisiae and Sf-9 insect cells

Rush, J.S.; Cho, S.K.; Jiang, S.; Hofmann, S.L.; Waechter, C.J. Identification and characterization of a cDNA encoding a dolichyl pyrophosphate phosphatase located in the endoplasmic reticulum of mammalian cells (2002), J. Biol. Chem., 277, 45226-45234.
Organisms: Mus musculus
Substrates and products: dolichyl diphosphate + H2O -> dolichyl phosphate + phosphate; enzyme can not hydrolyse dolichyl monophospate
Specific activity: 0.005 µmol/min/mg (pH 7, 30°C, Dol-P-P phosphatase activity using microsomal fractions from Sf-9 cells expressing the enzyme); 0.016 µmol/min/mg (pH 7, 30°C, Dol-P-P phosphatase activity using microsomal fractions from COS cells expressing the enzyme)
Localisation: endoplasmic reticulum
Source tissue: brain
Cloning: overexpression in Saccharomyces cerevisiae, COS cells and Sf-9 insect cells

Rush, J.S.; Gao, N.; Lehrman, M.A.; Waechter, C.J. Recycling of dolichyl monophosphate to the cytoplasmic leaflet of the endoplasmic reticulum after the cleavage of dolichyl pyrophosphate on the lumenal monolayer (2008), J. Biol. Chem., 283, 4087-4093.
Organisms: Saccharomyces cerevisiae
Natural substrates and products: dolichyl diphosphate + H2O -> dolichyl phosphate + phosphate (Dol-P produced by DPPase contributes significantly to the pool of Dol-P utilized for lipid intermediate biosynthesis on the cytoplasmic leaflet, dolichyl phosphate metabolism, overview)
Substrates and products: dolichyl diphosphate + H2O -> dolichyl phosphate + phosphate (calf brain microsomes, sealed vesicles, are used as substrates)
Localisation: membrane
pH optimum: 7.4 (assay at)

Manabe, F.; Itoh, Y.H.; Shoun, H.; Wakagi, T. Membrane-bound acid pyrophosphatase from Sulfolobus tokodaii, a thermoacidophilic archaeon: heterologous expression of the gene and characterization of the product (2009), Extremophiles, 13, 859-865.
Organisms: Sulfurisphaera tokodaii
Substrates and products: ADP + H2O -> ?; ATP + H2O -> ?; diphosphate + H2O -> phosphate; geranyldiphosphate + H2O -> ?; isopentenyldiphosphate + H2O -> ?
Inhibitors (-): bacitracin fails to inhibit the acid PPase
Function: metabolism (olicholpyrophosphatase participates in glycoprotein biosynthesis)
Expression: up-regulated (lipids from the Sulfolobus membranes enhance the activity of the acid PPase to about 3fold)
Localisation: membrane
pH optimum: 2-3
Cloning: expressed in Escherichia coli

James, A.W.; Gowsalya, R.; Nachiappan, V. Dolichyl pyrophosphate phosphatase-mediated N-glycosylation defect dysregulates lipid homeostasis in Saccharomyces cerevisiae (2016), Biochim. Biophys. Acta, 1861, 1705-1718 .
Organisms: Saccharomyces cerevisiae, Saccharomyces cerevisiae BY4741
Natural substrates and products: dolichyl diphosphate + H2O -> dolichyl phosphate + phosphate [Saccharomyces cerevisiae, Saccharomyces cerevisiae BY4741]
Function: malfunction (in enzyme-deficient cells showing endoplasmic reticulum stress, membrane and growth defect, the N-glycosylation of the vacuolar carboxypeptidase is severely affected, and expression of the endoplasmic reticulum chaperone Kar2p is elevated, which results in unfolded protein response activation as an adaptive response) [Saccharomyces cerevisiae]; metabolism (the enzyme is essential for phospholipid homeostasis) [Saccharomyces cerevisiae]; physiological function (the enzyme regulates membrane biogenesis by coordinating lipid homeostasis with protein quality control) [Saccharomyces cerevisiae]

Enzyme: EC 3.6.1.43: dolichyldiphosphatase.
Class: Hydrolases > Acting on acid anhydrides > In phosphorus-containing anhydrides
Synonyms: acid PPase, acid pyrophosphatase, Dol-P-P phosphatase, dol-P-P phosphohydrolase, dolichol diphosphatase, Dolicholpyrophosphatase, dolichyl diphosphate phosphohydrolase, dolichyl pyrophosphatase, dolichyl pyrophosphate phosphatase, dolichyl-diphosphate phosphatase, DPPase
BRENDA pathways: dolichol and dolichyl phosphate biosynthesis; non-pathway related
MetaCyc pathways: (aminomethyl)phosphonate degradation; glyphosate degradation III
KEGG pathways: N-Glycan biosynthesis
Scher 1984, Protein: calf
Scher 1985, Protein: calf
Fernandez 2001, Names used: Dol-P-P phosphatase; dolichyl pyrophosphate phosphatase
Rush 2002, Protein: Dolpp1 (Q9JMF7) (DLPP1 gene)
Rush 2002, Names used: Dol-P-P phosphatase; dolichyl pyrophosphate phosphatase
Rush 2008, Names used: Dol-P-P phosphatase; DPPase
Manabe 2009, Names used: acid PPase; acid pyrophosphatase; Dolicholpyrophosphatase
James 2016, Names used: CAX4 [Saccharomyces cerevisiae]; Dol-PP phosphatase [Saccharomyces cerevisiae]; dolichyl pyrophosphate phosphatase [Saccharomyces cerevisiae]